MNXR186782: adenosylcobalamin/alpha-ribazole phosphatase

Reaction: Coalpha-[alpha-(benzimidazolyl)]-Cobeta-adenosylcobamide 5'-phosphate (MNXM818819) + H2O (WATER) = Coalpha-[alpha-(benzimidazolyl)]-Cobeta-adenosylcobamide (MNXM818827) + phosphate (MNXM9)
Mass and charge balanced.
EC numbers: 3.1.3.73 (adenosylcobalamin/alpha-ribazole phosphatase)

The same reaction in each source database:
- MetaCyc RXN-19326: Coalpha-[alpha-(benzimidazolyl)]-Cobeta-adenosylcobamide 5'-phosphate + H2O => Coalpha-[alpha-(benzimidazolyl)]-Cobeta-adenosylcobamide + phosphate
- ModelSEED rxn46279: H2O + Coalpha-[alpha-(benzimidazolyl)]-Cobeta-adenosylcobamide 5'-phosphate = Phosphate + Coalpha-[alpha-(benzimidazolyl)]-Cobeta-adenosylcobamide
